Gluconeogenesis in Paraburkholderia phytofirmans (strain DSM 17436 / LMG 22146 / PsJN) (Burkholderia phytofirmans)

Class: Carbohydrate biosynthesis

Member: Fructose-1,6-bisphosphatase class 1, gene fbp (Bphyt_3071), UniProt B2T699, EC 3.1.3.11
  beta-D-fructose 1,6-bisphosphate + H2O = beta-D-fructose 6-phosphate + phosphate [RHEA:11064]
  Cofactors: Mg(2+)
  Location: Cytoplasm
  Evidence for the pathway: by sequence model
Member: Glucose-6-phosphate isomerase, gene pgi (Bphyt_1914), UniProt B2T411, EC 5.3.1.9
  alpha-D-glucose 6-phosphate = beta-D-fructose 6-phosphate [RHEA:11816]
  Location: Cytoplasm
  Evidence for the pathway: by sequence model
